Adcy6 (MGI:MGI:87917)
Organism: Mus musculus
Type: Gene Ontology causal activity model

Annotated activities:
- Adcy6 has adenylate cyclase activity [direct assay: PMID 17593019]
- Adcy6 has calcium- and calmodulin-responsive adenylate cyclase activity [direct assay: PMID 1379717]
- Adcy6 has scaffold protein binding; input Akap5; occurs in acinar cell; occurs in parotid gland [physical interaction: PMID 20164376]